Soluble aldose sugar dehydrogenase yliI (yliI, PA1112); also called Asd

Organism: Pseudomonas aeruginosa PAO1
General function: Involved in oxidoreductase activity, acting on the CH-OH group of donors, quinone or similar compound as acceptor
Specific function: Aldose sugar dehydrogenase with broad substrate specificity. The physiological substrate is unknown. Can oxidize glucose to gluconolactone. Can also utilize D-arabinose, L- arabinose and 2-deoxy-glucose. Has higher activity towards oligomeric sugars, such as maltose, maltotriose or cellobiose. It may function to input sugar-derived electrons into the respiratory network

Metabolites
D-Glucose; Gluconic acid; Hydrogen ion; Ubiquinol-8; Ubiquinone-8; Water

Gene Ontology
Function: binding; catalytic activity; cofactor binding; oxidoreductase activity; oxidoreductase activity, acting on CH-OH group of donors; oxidoreductase activity, acting on the CH-OH group of donors, quinone or similar compound as acceptor; quinone binding
Process: carbohydrate metabolic process; metabolic process; primary metabolic process